Pathway figure: Proposed ecological roles of MDM in Shark Bay microbial mats
Paper: Microbial dark matter filling the niche in hypersaline microbial mats. Hon Lun Wong, et al. Microbiome. 2020;8:135. PMC7495880, F6

Caption: Proposed ecological roles of MDM in Shark Bay microbial mats. Orange rectangular indicates metabolic pathways, green oval represents MDM in Shark Bay microbial mats while blue circles represent genes found in both a previous study [] and the current study. CO2/CO, H2 and ribose are proposed as main energy currencies of Shark Bay MDM, enclosed in red boxes. Dashed arrows indicate putative metabolic exchange/microbial interactions. Within the dashed box are genes involved in environmental adaptation. HM hydrogenotrophic methanogens, WL pathway Wood-Ljungdahl pathway, 3HP/4HB pathway 3-hydroxypropionate/4-hydroxybutyrate pathway, EPS extracellular polymeric substance, DGR diversity-generating retroelements. A more detailed proposed ecological model of Shark Bay microbial mats combining MDM with other community members is illustrated in Additional File : Figure S16
